leucopelargonidin and leucocyanidin biosynthesis

Organism: Arabidopsis thaliana
Source: AraCyc 15.0

Identifier: PWY1F-823
Pathway class: Leucoanthocyanidin (flavan-3,4-diols) Biosynthesis
Linked pathways: proanthocyanidins biosynthesis from flavanols -> anthocyanin biosynthesis; (2R,3S,4S)-leucocyanidin -> proanthocyanidins biosynthesis from flavanols -> anthocyanin biosynthesis; (2R,3S,4S)-leucopelargonidin -> proanthocyanidins biosynthesis from flavanols -> anthocyanin biosynthesis; (+)-dihydrokaempferol -> flavonoid biosynthesis; (2S)-naringenin -> flavonoid biosynthesis
Evidence: experimental
References: PMID 12828368, 12435592, 15720617, 11402179, 11287230, 10504566, 10536025, 8223617, 8685272, 11030432

Summary:
General background: Leucoanthocyanidins such as leucopelargonidin and leucocyanidin are colorless intermediates in the biosynthetic course to build up the corresponding colored anthocyanins (anthocyanin biosynthesis) [PMID 12828368]. Leucoanthocyanidins are compounds at a branch-point embedded in that metabolic sequence. They either can be oxidized to form anthocyanins or can be reduced to serve as precursors for catechins and proanthocyanins (proanthocyanidins biosynthesis from flavanols) [PMID 12435592] [PMID 15720617]. As such leucoanthocyanidins represent an important regulatory point to feed a range of flavonoid subclasses of diverse biological properties [PMID 11402179].

Flavonoids are extensively modified by a number of reactions such as hydroxylation, methylation, glycosylation and acylation. The hydroxylation of the flavonoid B-ring at the 3',4' or 5' position leads to a variety of flavonoids contributing to different colors of flowers and seeds [PMID 11287230]. The monohydroxylated leucopelargonidin and the dihydroxylated leucocyanidin give rise to anthocyanins adding red/pink colors to a broad variety of plants, including Arabidopsis thaliana [PMID 10504566] [PMID 10536025].

About the pathway: Leucopelargonidin and leucocyanidin derive from dihydrokaempferol and dihydroquercetin, respectively which, in turn are either formed by a Fe2+/oxoglutarate-dependent hydroxylation of naringenin to generate dihydrokaempferol and eriodictyol to make dihydroquercetin [PMID 8223617] [PMID 8685272] or a cytochrome P450-dependent monooxygenase (flavonoid 3'hydroxylase) which hydroxylates dihydrokaempferol to form dihydroquercetin [PMID 11030432].

The discernible step in the biosynthetic route towards leucoanthocyanidins is the stereospecific reduction of (2R,3R)-dihydroflavonols carried out by dihydroflavonol 4-reductase. The enzyme exhibits a pronounced substrate specificity which determines a visible pattern of anthocyanins, catechins and proanthocyanidins indicative for certain species [PMID 12435592]. 

The lack of the B-ring modifying enzyme flavonoid 3',5'-hydroxylase catalyzing the formation of 3',4',5'-pentahydroxylated compounds and derivatives thereof (e.g. dihydromyricetin) in Arabidopsis [PMID 10536025] prevents the biosynthesis of the glucosylated anthocyanidins delphinidin, petunidin and malvidin, contributing to the blue/violet colors in plants.

Reaction steps:
1. (+)-dihydrokaempferol + NADPH + oxygen => (+)-taxifolin + NADP+ + H2O (EC 1.14.13.21; RXN-525)
   enzyme: flavonoid 3'-monooxygenase, encoded by AT3G61880.2, AT4G12334.1; evidence: computational
   enzyme: flavonoid 3-hydroxylase, encoded by CYP75B1 (AT5G07990.1); evidence: experimental, PMID 11030432
2. (2S)-eriodictyol + oxygen + 2-oxoglutarate => (+)-taxifolin + CO2 + succinate (EC 1.14.11.9; RXN-7775)
   enzyme: flavanone 3β-hydroxylase, encoded by AT3G51240.1; evidence: experimental, PMID 8685272, 9770503. Note: The gene encoding flavanone 3-hydroxylase (F3H) was isolated from Arabidopsis thaliana [PMID 8685272]. In A. thaliana, the transparent testa (tt) mutants define a number of phenylpropanoid biosynthetic genes and it was demonstrated by means of genetic complementation analysis and sequencing of the tt6 f3h allele that the TT6 locus encodes F3H [PMID 9770503].
3. 2 H+ + (+)-taxifolin + NADPH => (2R,3S,4S)-leucocyanidin + NADP+ (EC 1.1.1.219; RXN-600)
   enzyme: dihydroflavonol 4-reductase, encoded by TT3 (AT5G42800.1); evidence: experimental, PMID 1354004. Note: In Arabidopsis thaliana, the transparent testa (tt) mutants define a number of phenylpropanoid biosynthetic genes and it was demonstrated by means of genetic complementation analysis that the TT3 locus encodes dihydroflavonol 4-reductase (DFR) [PMID 1354004].
   follows step 1
4. (+)-dihydrokaempferol + NADPH + H+ => (2R,3S,4S)-leucopelargonidin + NADP+ (EC 1.1.1.219; DIHYDROKAEMPFEROL-4-REDUCTASE-RXN)
   no enzyme is linked to this step in the database

Genes (6): CYP78A9, TT7, AT4G12334, F3H, DFR, AT4G27250
